Relations of Homo sapiens EHHADH-AS1 in Comparative Toxicogenomics Database, through Pathway Commons

EHHADH-AS1 is affected by Aflatoxin B2 alpha [PMID 30157460]; benzo[e]pyrene [PMID 30157460]; methapyrilene [PMID 30157460].